Candidate Homo sapiens genes, from OCR of the figure and alias matching: BRAP, MIOX

Caption: Myoinositol synthesis and metabolism pathway. De novo synthesis of myoinositol (i.e. the Loewus pathway) is catalyzed by myoinositol phosphate synthase (MIPS) and IMP, where its immediate precursor is d-Ins 3-P = l-Ins 1-P. IMP also regenerates myoinositol from the second messenger d-Ins(1,4,5)P3. Oxidation of inositol by myoinositol oxygenase (MIOX) produces d-GlcUA (d-GlcA), which is a possible entry point into ascorbate synthesis. The major route to ascorbate in plants is the Smirnoff-Wheeler pathway and utilizes GDP-d-Man. VTC4 has homology to the animal IMPs and has been shown to catalyze the conversion of l-Gal 1-P to l-Gal in the Smirnoff-Wheeler pathway. Inositol is also the precursor for the synthesis of several compounds indicated in gray. The asterisk indicates the inositol signaling pathway.
Paper: VTC4 Is a Bifunctional Enzyme That Affects Myoinositol and Ascorbate Biosynthesis in Plants. Javad Torabinejad, et al. Plant Physiol. 2009 Jun;150(2):951-961. PMC2689953, F1
Pathway figure: Myoinositol synthesis and metabolism pathway
